Transport, Extracellular in Blattabacterium cuenoti
Subsystem of González-Domenech2012_MetabolicNetwork_iCG230 (BioModels MODEL1110130001), a genome-scale metabolic model of Blattabacterium cuenoti. It holds 43 reactions and 7 genes.

1. acetate reversible transport via proton symport (ACt2r)
   Acetate_C2H3O2 [extraorganism] + H+_H [extraorganism] ⇌ Acetate_C2H3O2 [cytosol] + H+_H [cytosol]

2. _2-oxoglutarate reversible transport via symport (AKGt2r)
   2-Oxoglutarate [extraorganism] + H+_H [extraorganism] ⇌ 2-Oxoglutarate [cytosol] + H+_H [cytosol]

3. L-asparagine reversible transport via proton symport (ASNt2r)
   L-Asparagine_C4H8N2O3 [extraorganism] + H+_H [extraorganism] ⇌ L-Asparagine_C4H8N2O3 [cytosol] + H+_H [cytosol]

4. glycolate transport via proton symport, reversible (GLYCLTt2r)
   Glycolate_C2H3O3 [extraorganism] + H+_H [extraorganism] ⇌ Glycolate_C2H3O3 [cytosol] + H+_H [cytosol]

5. potassium reversible transport via proton symport (Kt2r)
   H+_H [extraorganism] + potassium_K [extraorganism] ⇌ H+_H [cytosol] + potassium_K [cytosol]
   Genes: (BPLAN_066) and (BPLAN_065)
   Evidence: PMID 19880743

6. sodium proton antiporter (H:NA is 1:1) (NAt3_1)
   H+_H [extraorganism] + Sodium_Na [cytosol] ⇌ H+_H [cytosol] + Sodium_Na [extraorganism]

7. L-phenylalanine reversible transport via proton symport (PHEt2r)
   H+_H [extraorganism] + L-Phenylalanine_C9H11NO2 [extraorganism] ⇌ H+_H [cytosol] + L-Phenylalanine_C9H11NO2 [cytosol]

8. L-proline reversible transport via proton symport (PROt2r)
   H+_H [extraorganism] + L-Proline_C5H9NO2 [extraorganism] ⇌ H+_H [cytosol] + L-Proline_C5H9NO2 [cytosol]

9. pyruvate reversible transport via proton symport (PYRt2r)
   H+_H [extraorganism] + Pyruvate_C3H3O3 [extraorganism] ⇌ H+_H [cytosol] + Pyruvate_C3H3O3 [cytosol]

10. L-tryptophan reversible transport via proton symport (TRPt2r)
   H+_H [extraorganism] + L-Tryptophan_C11H12N2O2 [extraorganism] ⇌ H+_H [cytosol] + L-Tryptophan_C11H12N2O2 [cytosol]

11. L-tyrosine reversible transport via proton symport (TYRt2r)
   H+_H [extraorganism] + L-Tyrosine_C9H11NO3 [extraorganism] ⇌ H+_H [cytosol] + L-Tyrosine_C9H11NO3 [cytosol]

12. phosphate transport in/out via three Na+ symporter (PIt7)
   3 Sodium_Na [extraorganism] + Phosphate_HO4P [extraorganism] ⇌ 3 Sodium_Na [cytosol] + Phosphate_HO4P [cytosol]
   Genes: BPLAN_272
   Evidence: PMID 19880743

13. Pantothenate sodium symporter (PNTOt4)
   Sodium_Na [extraorganism] + (R)-Pantothenate_C9H16NO5 [extraorganism] → Sodium_Na [cytosol] + (R)-Pantothenate_C9H16NO5 [cytosol]

14. L-serine via sodium symport (SERt4)
   Sodium_Na [extraorganism] + L-Serine_C3H7NO3 [extraorganism] → Sodium_Na [cytosol] + L-Serine_C3H7NO3 [cytosol]

15. L-aspartate transport in via proton symport (ASPt2)
   L-Aspartate_C4H6NO4 [extraorganism] + H+_H [extraorganism] → L-Aspartate_C4H6NO4 [cytosol] + H+_H [cytosol]
   Genes: BPLAN_282
   Evidence: PMID 19880743

16. CO2 transporter via diffusion (CO2t)
   CO2_CO2 [extraorganism] ⇌ CO2_CO2 [cytosol]

17. formate transport via diffusion (FORt)
   Formate_CH1O2 [extraorganism] ⇌ Formate_CH1O2 [cytosol]

18. D-fructose transport in via uniport (FRUt1r)
   D-Fructose_C6H12O6 [extraorganism] ⇌ D-Fructose_C6H12O6 [cytosol]
   Genes: BPLAN_437
   Evidence: PMID 19880743

19. Fumarate transport via proton symport (2 H) (FUMt2_2)
   Fumarate_C4H2O4 [extraorganism] + 2 H+_H [extraorganism] → Fumarate_C4H2O4 [cytosol] + 2 H+_H [cytosol]
   Genes: BPLAN_282
   Evidence: PMID 19880743

20. L-glutamate transport via proton symport (GLUt2r)
   L-Glutamate_C5H8NO4 [extraorganism] + H+_H [extraorganism] → L-Glutamate_C5H8NO4 [cytosol] + H+_H [cytosol]
   Genes: BPLAN_282
   Evidence: PMID 19880743

21. Glyceraldehyde facilitated diffusion (GLYALDt)
   D-Glyceraldehyde_C3H6O3 [extraorganism] ⇌ D-Glyceraldehyde_C3H6O3 [cytosol]
   Genes: BPLAN_180
   Evidence: PMID 19880743

22. glycerol transport via channel (GLYCt)
   Glycerol_C3H8O3 [cytosol] ⇌ Glycerol_C3H8O3 [extraorganism]
   Genes: BPLAN_180
   Evidence: PMID 19880743

23. Glycine transport via diffusion (GLYt)
   Glycine_C2H5NO2 [extraorganism] ⇌ Glycine_C2H5NO2 [cytosol]
   Genes: BPLAN_180
   Evidence: PMID 19880743

24. H2O transport via diffusion (H2Ot)
   H2O_H2O [extraorganism] ⇌ H2O_H2O [cytosol]

25. L-arginine transport via ABC system (ARGabc), EC 3.6.3.21
   L-Arginine_C6H15N4O2 [extraorganism] + ATP_C10H12N5O13P3 [cytosol] + H2O_H2O [cytosol] → ADP_C10H12N5O10P2 [cytosol] + L-Arginine_C6H15N4O2 [cytosol] + H+_H [cytosol] + Phosphate_HO4P [cytosol]

26. L-cysteine transport via ABC system (CYSabc), EC 3.6.3.21
   ATP_C10H12N5O13P3 [cytosol] + L-Cysteine_C3H7NO2S [extraorganism] + H2O_H2O [cytosol] → ADP_C10H12N5O10P2 [cytosol] + L-Cysteine_C3H7NO2S [cytosol] + H+_H [cytosol] + Phosphate_HO4P [cytosol]

27. iron (II) transport via ABC system (FE2abc)
   ATP_C10H12N5O13P3 [cytosol] + Fe2+_Fe [extraorganism] + H2O_H2O [cytosol] → ADP_C10H12N5O10P2 [cytosol] + Fe2+_Fe [cytosol] + H+_H [cytosol] + Phosphate_HO4P [cytosol]
   Genes: BPLAN_508
   Evidence: PMID 19880743

28. L-glutamine transport via ABC system (GLNabc), EC 3.6.3.21
   ATP_C10H12N5O13P3 [cytosol] + L-Glutamine_C5H10N2O3 [extraorganism] + H2O_H2O [cytosol] → ADP_C10H12N5O10P2 [cytosol] + L-Glutamine_C5H10N2O3 [cytosol] + H+_H [cytosol] + Phosphate_HO4P [cytosol]

29. L-histidine transport via ABC system (HISabc), EC 3.6.3.21
   ATP_C10H12N5O13P3 [cytosol] + H2O_H2O [cytosol] + L-Histidine_C6H9N3O2 [extraorganism] → ADP_C10H12N5O10P2 [cytosol] + H+_H [cytosol] + L-Histidine_C6H9N3O2 [cytosol] + Phosphate_HO4P [cytosol]

30. L-isoleucine transport via ABC system (ILEabc)
   ATP_C10H12N5O13P3 [cytosol] + H2O_H2O [cytosol] + L-Isoleucine_C6H13NO2 [extraorganism] → ADP_C10H12N5O10P2 [cytosol] + H+_H [cytosol] + L-Isoleucine_C6H13NO2 [cytosol] + Phosphate_HO4P [cytosol]

31. L-leucine transport via ABC system (LEUabc)
   ATP_C10H12N5O13P3 [cytosol] + H2O_H2O [cytosol] + L-Leucine_C6H13NO2 [extraorganism] → ADP_C10H12N5O10P2 [cytosol] + H+_H [cytosol] + L-Leucine_C6H13NO2 [cytosol] + Phosphate_HO4P [cytosol]

32. L-lysine transport via ABC system (LYSabc), EC 3.6.3.21
   ATP_C10H12N5O13P3 [cytosol] + H2O_H2O [cytosol] + L-Lysine_C6H15N2O2 [extraorganism] → ADP_C10H12N5O10P2 [cytosol] + H+_H [cytosol] + L-Lysine_C6H15N2O2 [cytosol] + Phosphate_HO4P [cytosol]

33. L-methionine transport via ABC system (METabc)
   ATP_C10H12N5O13P3 [cytosol] + H2O_H2O [cytosol] + L-Methionine_C5H11NO2S [extraorganism] → ADP_C10H12N5O10P2 [cytosol] + H+_H [cytosol] + L-Methionine_C5H11NO2S [cytosol] + Phosphate_HO4P [cytosol]

34. thiamine transport via ABC system (THMabc)
   ATP_C10H12N5O13P3 [cytosol] + H2O_H2O [cytosol] + Thiamin_C12H17N4OS [extraorganism] → ADP_C10H12N5O10P2 [cytosol] + H+_H [cytosol] + Phosphate_HO4P [cytosol] + Thiamin_C12H17N4OS [cytosol]

35. L-threonine transport via ABC system (THRabc)
   ATP_C10H12N5O13P3 [cytosol] + H2O_H2O [cytosol] + L-Threonine_C4H9NO3 [extraorganism] → ADP_C10H12N5O10P2 [cytosol] + H+_H [cytosol] + Phosphate_HO4P [cytosol] + L-Threonine_C4H9NO3 [cytosol]

36. L-valine transport via ABC system (VALabc)
   ATP_C10H12N5O13P3 [cytosol] + H2O_H2O [cytosol] + L-Valine_C5H11NO2 [extraorganism] → ADP_C10H12N5O10P2 [cytosol] + H+_H [cytosol] + Phosphate_HO4P [cytosol] + L-Valine_C5H11NO2 [cytosol]

37. Malate transport via proton symport (2 H) (MALt2_2)
   2 H+_H [extraorganism] + L-Malate_C4H4O5 [extraorganism] → 2 H+_H [cytosol] + L-Malate_C4H4O5 [cytosol]
   Genes: BPLAN_282
   Evidence: PMID 19880743

38. Nicotinic acid uptake (NACUP)
   Nicotinate_C6H4NO2 [extraorganism] → Nicotinate_C6H4NO2 [cytosol]

39. ammonia reversible transport (NH4t)
   Ammonium_H4N [extraorganism] ⇌ Ammonium_H4N [cytosol]

40. o2 transport (diffusion) (O2t)
   O2_O2 [extraorganism] ⇌ O2_O2 [cytosol]

41. Phorphobilinogen transport (PPBNGt)
   Porphobilinogen_C10H13N2O4 [extraorganism] ⇌ Porphobilinogen_C10H13N2O4 [cytosol]

42. succinate transport via proton symport (2 H) (SUCCt2_2)
   2 H+_H [extraorganism] + Succinate_C4H4O4 [extraorganism] → 2 H+_H [cytosol] + Succinate_C4H4O4 [cytosol]
   Genes: BPLAN_282
   Evidence: PMID 19880743

43. Urea transport via facilitate diffusion (UREAt)
   Urea_CH4N2O [extraorganism] ⇌ Urea_CH4N2O [cytosol]
   Genes: BPLAN_180
   Evidence: PMID 19880743